# denopamine
Type: chemical
Organism: Homo sapiens
Identifier: CHEBI:135359

Targets:
1. denopamine (chemical) up-regulates the activity of ADRB1 by chemical activation. PMID 20590599